Reaction: a dihydroceramide + CoA = an acyl-CoA + sphinganine
Not balanced or not checked.
Compounds:
- a dihydroceramide (MNXM1108388; metacycM:CPD3DJ-82), C19H38NO3*, charge 0, SMILES [*]C(=O)N[C@@H](CO)[C@H](O)CCCCCCCCCCCCCCC
- CoA (MNXM727276; chebi:57287), C21H32N7O16P3S, charge -4, SMILES CC(C)(COP(=O)([O-])OP(=O)([O-])OC[C@H]1O[C@@H](N2C=NC3=C2N=CN=C3N)[C@H](O)[C@@H]1OP(=O)([O-])[O-])[C@@H](O)C(=O)NCCC(=O)NCCS
- an acyl-CoA (MNXM729253; metacycM:ACYL-COA), C22H31N7O17P3S*, charge -4, SMILES [*]C(=O)SCCNC(=O)CCNC(=O)[C@H](O)C(C)(C)COP(=O)([O-])OP(=O)([O-])OC[C@H]1O[C@@H](N2C=NC3=C2N=CN=C3N)[C@H](O)[C@@H]1OP(=O)([O-])[O-]
- sphinganine (MNXM733692; chebi:57817), C18H40NO2, charge 1, SMILES CCCCCCCCCCCCCCC[C@@H](O)[C@@H]([NH3+])CO

The same reaction in each source database:
- MetaCyc: an acyl-CoA + sphinganine => a dihydroceramide + coenzyme A + H+

Names: sphingosine N-acyltransferase
EC numbers: 2.3.1.24 (sphingosine N-acyltransferase)
Source identifiers: MetaCyc RXN-7792
MetaNetX MNXR122036
